Compound: Schizonepetoside E
KEGG compound C17638

## Properties
Formula: C16H28O8
Exact mass: 348.1784
Mol weight: 348.3887

## Classification
Glycosides > O-glycosides > Iridoid glycosides

## Cross-references
PubChem: 96023982
ChEBI: 81236
